Reaction catalysed:
- erythritol + ATP = D-erythritol 1-phosphate + ADP + H(+)
Rhea reactions: erythritol + ATP = D-erythritol 1-phosphate + ADP + H(+) (RHEA:49624)
Pathways recorded on its proteins:
- Carbohydrate metabolism; erythritol degradation (1)

Swiss-Prot proteins (1 in 1 organisms):
- Brucella abortus (strain 2308): eryA (Q2YIQ1)

This is EC 2.7.1.215, erythritol kinase (D-erythritol 1-phosphate-forming).
Class: Transferases (EC 2.-.-.-) > Transferring phosphorus-containing groups (EC 2.7.-.-) > Phosphotransferases with an alcohol group as acceptor (EC 2.7.1.-)
Comments:
- The enzyme, characterized from the pathogenic bacterium Brucella abortus, which causes brucellosis in livestock, participates in erythritol catabolism. cf. EC 2.7.1.27.
